MNXR176716: RXN-1444.c

Reaction: beta-D-glucose + indol-3-ylacetothiohydroxamate-O-sulfonate + H(+) = (Z)-glucobrassicin + H2O
Mass and charge balanced.

The same reaction in each source database:
- ModelSEED rxn23706 (RXN-1444.c): H2O + Glucobrassicin = H+ + beta-D-Glucose + indol-3-ylacetothiohydroxamate-O-sulfonate
